Curated chemical-gene interactions, Comparative Toxicogenomics Database
Organism: Azumapecten farreri

Effects on cell and tissue processes:
- [sodium arsenate affects icosanoid metabolic process] which results in increased abundance of the compound, in Gills (PMID 36459772)

Compound: 16-hydroxy-5,8,11,14-eicosatetraenoic acid (MeSH C410424)
